Glycolysis in Symbiobacterium thermophilum (strain DSM 24528 / JCM 14929 / IAM 14863 / T)

Class: Carbohydrate degradation

Sub-pathway: D-glyceraldehyde 3-phosphate and glycerone phosphate from D-glucose
Step 2 of 4: Glucose-6-phosphate isomerase, gene pgi (STH1008), UniProt Q67QQ0, EC 5.3.1.9
  alpha-D-glucose 6-phosphate = beta-D-fructose 6-phosphate [RHEA:11816]
  Location: Cytoplasm
  Evidence for the pathway: by sequence model

Sub-pathway: D-glyceraldehyde 3-phosphate from glycerone phosphate
Step 1 of 1: Triosephosphate isomerase, gene tpiA (STH244), UniProt Q67SW4, EC 5.3.1.1
  D-glyceraldehyde 3-phosphate = dihydroxyacetone phosphate [RHEA:18585]
  Location: Cytoplasm
  Function: Involved in the gluconeogenesis. Catalyzes stereospecifically the conversion of dihydroxyacetone phosphate (DHAP) to D-glyceraldehyde-3-phosphate (G3P).
  Evidence for the pathway: by sequence model

Sub-pathway: pyruvate from D-glyceraldehyde 3-phosphate
Step 2 of 5: Phosphoglycerate kinase, gene pgk (STH242), UniProt Q67SW6, EC 2.7.2.3
  (2R)-3-phosphoglycerate + ATP = (2R)-3-phospho-glyceroyl phosphate + ADP [RHEA:14801]
  Location: Cytoplasm
  Evidence for the pathway: by sequence model
Step 3 of 5: 2,3-bisphosphoglycerate-independent phosphoglycerate mutase, gene gpmI (STH248), UniProt Q67SW0, EC 5.4.2.12
  (2R)-2-phosphoglycerate = (2R)-3-phosphoglycerate [RHEA:15901]
  Cofactors: Mn(2+)
  Evidence for the pathway: by sequence model
Step 4 of 5: Enolase, gene eno (STH249), UniProt Q67SV9, EC 4.2.1.11
  (2R)-2-phosphoglycerate = phosphoenolpyruvate + H2O [RHEA:10164]
  Cofactors: Mg(2+)
  Location: Cytoplasm. Secreted. Cell surface
  Evidence for the pathway: by sequence model
